L-tryptophan degradation via pyruvate pathway in Mus musculus (Mouse)

Class: Amino-acid degradation

Member: L-amino-acid oxidase, gene Il4i1, UniProt O09046, EC 1.4.3.2, 1.4.3.25
  an L-alpha-amino acid + O2 + H2O => a 2-oxocarboxylate + H2O2 + NH4(+) [RHEA:13781] PMID:15383589
  L-tryptophan + O2 + H2O => indole-3-pyruvate + H2O2 + NH4(+) [RHEA:61244]
  L-phenylalanine + O2 + H2O => 3-phenylpyruvate + H2O2 + NH4(+) [RHEA:61240] PMID:15383589
  L-tyrosine + O2 + H2O => 3-(4-hydroxyphenyl)pyruvate + H2O2 + NH4(+) [RHEA:61248]
  L-arginine + O2 + H2O => 5-guanidino-2-oxopentanoate + H2O2 + NH4(+) [RHEA:51404]
  Cofactors: FAD
  Location: Secreted. Cytoplasmic vesicle, secretory vesicle, acrosome. [Isoform 1]: Lysosome. [Isoform 2]: Lysosome
  Evidence for the pathway: by similarity
